A compound

[Properties]
Formula: C16H12O5
Exact mass: 284.0685
Mol weight: 284.26

[Reactions]
Formononetin + [Reduced NADPH---hemoprotein reductase] + Oxygen <=> this compound + [Oxidized NADPH---hemoprotein reductase] + H2O (R06560, EC 1.14.14.89, 1.14.14.90)
this compound + NADPH + H+ <=> (-)-Vestitone + NADP+ (R06562, EC 1.3.1.45)
this compound <=> 7-Hydroxy-2',4',5'-trimethoxyisoflavone (R07735)

[Pathways]
Isoflavonoid biosynthesis (map00943)
Metabolic pathways (map01100)
Biosynthesis of secondary metabolites (map01110)

[Modules]
Pterocarpan biosynthesis, daidzein => medicarpin (M00942)

[Classification]
Lipids > PK  Polyketides > PK12 Flavonoids > PK1205 Isoflavonoids
Phytochemical compounds > Flavonoids > Isoflavonoids > Isoflavones

Name of this compound: 2'-Hydroxyformononetin
KEGG compound C02920
Also called: 2'-Hydroformononetin

[Cross-references]
CAS: 1890-99-9
PubChem: 5843
ChEBI: 17678
LIPIDMAPS: LMPK12050081
KNApSAcK: C00000257
NIKKAJI: J413.187H
